hydroquinone (Homo sapiens): relations recorded in Comparative Toxicogenomics Database

hydroquinone is produced from benzene; bisphenol A.
hydroquinone is used to produce 1,4-benzoquinone.